Caption: The C. parvum nucleotide biosynthetic pathway is a phylogenetic mosaic. Enzymes labeled in red show strong phylogenetic association with eubacteria, those in green show association with plants and algae. Metabolic reconstruction and phylogenetic analyses presented here are based on the C. parvum type 2 IOWA genome [analysis of the type 1 data set () yielded identical results]. Supporting comparative genomic analyses are provided in . Two arrows indicate two or more enzymatic steps. Most nucleoside mono- and diphosphate kinase and phosphorylase steps have been omitted for simplicity. A complete set of these genes is present in the genome. The membrane topology of the feeder organelle () has been schematized. *, Transporter: the localization of nucleoside transporters is hypothetical, a localization outside the feeder organelle is equally possible. 1, adenosine transporter; 2, AK; 3, adenosine monophosphate deaminase; 4, IMPDH; 5, guanosine monophosphate synthase; 6, UK-UPRT; 7, uracil phosphoribosylltransferase; 8, TK; 9 ribonucleotide diphosphate reductase; 10, cytosine triphosphate synthetase; 11, deoxycytosine monophosphate deaminase; 12, dihydrofolate reductase-thymidylate synthase.
Paper: Gene transfer in the evolution of parasite nucleotide biosynthesis. Boris Striepen, et al. Proc Natl Acad Sci U S A. 2004 Mar 2;101(9):3154-3159. PMC365759, F1
Pathway figure: Gene transfer in the evolution of parasite nucleotide biosynthesis
